Reaction: GDP-D-mannose <-> H2O + n+1 GDP-4-dehydro-D-rhamnose (SABIO-RK)
Pathways: Amino sugar and nucleotide sugar metabolism; Biosynthesis of nucleotide sugars; Fructose and mannose metabolism; Metabolic pathways; O-Antigen nucleotide sugar biosynthesis
KEGG Reaction: R00888